5-Hydroxy-L-tryptophan
KEGG compound C00643
Also called: Oxitriptan

## Properties
* Formula: C11H12N2O3
* Exact mass: 220.0848
* Mol weight: 220.22

## Reactions
* Tetrahydrobiopterin + L-Tryptophan + Oxygen <=> 5-Hydroxy-L-tryptophan + Dihydrobiopterin + H2O (R01814, EC 1.14.16.4)
* 5-Hydroxy-L-tryptophan + 2-Oxoglutarate <=> 5-Hydroxyindolepyruvate + L-Glutamate (R02700, EC 2.6.1.27)
* 5-Hydroxy-L-tryptophan <=> Serotonin + CO2 (R02701, EC 4.1.1.28)
* 5-Hydroxy-L-tryptophan + Oxygen <=> 5-Hydroxy-N-formylkynurenine (R02702, EC 1.13.11.52)
* L-Tryptophan + Tetrahydrobiopterin + Oxygen <=> 5-Hydroxy-L-tryptophan + 4a-Hydroxytetrahydrobiopterin (R07213, EC 1.14.16.4)
* L-Tryptophan + Tetrahydropteridine + Oxygen <=> 5-Hydroxy-L-tryptophan + 4a-Hydroxy-5,6,7,8-tetrahydropteridine (R12542, EC 1.14.16.4)
* L-Tryptophan + Hydrogen peroxide <=> 5-Hydroxy-L-tryptophan + H2O (R13492, EC 1.11.2.8)

## Pathways
* Tryptophan metabolism (map00380)
* Biosynthesis of alkaloids derived from shikimate pathway (map01063)
* Metabolic pathways (map01100)
* Axon regeneration (map04361)
* Serotonergic synapse (map04726)

## Modules
* Melatonin biosynthesis, animals, tryptophan => serotonin => melatonin (M00037)

## Comment
* Same as: D07339

## Cross-references
* CAS: 4350-09-8
* PubChem: 3916
* ChEBI: 17780
* KNApSAcK: C00001371
* PDB-CCD: 4PQ[PDBj]
* J-GLOBAL: J4.572A
